Caption: A) Box plot representation of the selected serum and urine metabolites from the carnitine metabolism comparing healthy controls (green; n = 84) with specific disease stages. Significance levels (*<0.05; **<0.001) for the comparison healthy vs. CKD (all stages) are provided. Clear up- or downward trends are portrayed in accordance with CKD progression from stage 2 (pink; n = 59) to stage 3 (red; n = 29) and 4 (dark red; n = 6). Urine metabolites are normalized to urine creatinine. B) Trend lines representing the linear relationship between serum creatinine (X-axis) and specific serum metabolites (Y-axis) from the carnitine pathway. Red lines mean upward trends, blue lines mean downward trends and grey lines mean unaltered behavior in accordance with CKD progression from stage 2 to stage 3 and 4. Spearman correlation coefficients are provided with significance levels (*<0.05; **<0.001) for every metabolite. The positive ratio of betaine/carnitine and its catabolites is completely reversed precisely at the onset of stage 2 CKD
Paper: Metabolomics reveals alterations in gut-derived uremic toxins and tryptophan metabolism in feline chronic kidney disease. Laurens Van Mulders, et al. Vet Q. 2025 Jan 2;45(1). PMC11703532, F5
Pathway figure: A) Box plot representation of the selected serum and urine metabolites from the carnitine metabolism comparing healthy controls (green; n = 84) with specific disease stages
